Organism: Hydrogenovibrio crunogenus (strain DSM 25203 / XCL-2) (Thiomicrospira crunogena)

Sub-pathway: UDP from UMP (UMPK route)
Step 1 of 1: Uridylate kinase, gene pyrH (Tcr_1283), UniProt Q31G45, EC 2.7.4.22
  UMP + ATP = UDP + ADP [RHEA:24400]
  Regulation: Inhibited by UTP.
  Location: Cytoplasm
  Evidence for the pathway: by sequence model

Sub-pathway: CTP from UDP
Step 2 of 2: CTP synthase, gene pyrG (Tcr_1262), UniProt Q31G66, EC 6.3.4.2
  UTP + L-glutamine + ATP + H2O = CTP + L-glutamate + ADP + phosphate + 2 H(+) [RHEA:26426]
  L-glutamine + H2O = L-glutamate + NH4(+) [RHEA:15889]
  UTP + NH4(+) + ATP = CTP + ADP + phosphate + 2 H(+) [RHEA:16597]
  Regulation: Allosterically activated by GTP, when glutamine is the substrate; GTP has no effect on the reaction when ammonia is the substrate. The allosteric effector GTP functions by stabilizing the protein conformation that binds the tetrahedral intermediate(s) formed during glutamine hydrolysis. Inhibited by the product CTP, via allosteric rather than competitive inhibition.
  Function: Catalyzes the ATP-dependent amination of UTP to CTP with either L-glutamine or ammonia as the source of nitrogen. Regulates intracellular CTP levels through interactions with the four ribonucleotide triphosphates.
  Evidence for the pathway: by sequence model

Pathway: CTP biosynthesis via de novo pathway (pyrimidine metabolism) in Hydrogenovibrio crunogenus (strain DSM 25203 / XCL-2) (Thiomicrospira crunogena).
